# IL-3 receptor-IL-3 complex

Organism: Homo sapiens
Source: CORUM
Cell line: CML cell line-IL-3-stimulated; UT7 cell line, IL-3-stimulated
Purification: coimmunoprecipitation; pull down
Reference: PMID 8649415

The IL-3Ralpha chain and IL-3Rbeta chain only undergo dimerization following stimulation with IL-3 (PMID: 8649415).

Subunits (3):
- IL3 (interleukin 3): Interleukin-3
- IL3RA (interleukin 3 receptor subunit alpha): Interleukin-3 receptor subunit alpha
- CSF2RB (colony stimulating factor 2 receptor subunit beta): Cytokine receptor common subunit beta

Synonyms: CSF2RB-IL3RA-IL3 complex; Interleukin-3 receptor-IL-3 complex; IL-3Ralpha/beta receptor-IL-3 complex; IL-3 alpha/beta receptor
Functions: interleukin-3 receptor activity; immune response; cytokine-mediated signaling pathway; response to interleukin-3; interleukin-3-mediated signaling pathway
Drugs: Tagraxofusp is a genetically engineered fusion toxin composed of human IL-3 fused to the catalytic domain of the diphtheria toxin (DT). The fusion protein binds with high affinity to IL3RA. Along with binding to the IL-3 receptor beta subunit (CSF2RB), this will trigger receptor-mediated endocytosis and the activated DT enters the cytosyl where it stops protein synthesis, leading to cell death (PMID: 34756806). Binding to CSF2RB is indirect, since it only occurs when IL3RA is part of the receptor complex.
